Organism: Homo sapiens
Modification: phosphorylation

Substrates and sites (the sources may list a subunit or partner of the modifying enzyme):
AR: Ser516 [SIGNOR; PMID 21157430]
E2F1: Ser403 [HPRD, KEA, PhosphoSite, SIGNOR, Sparser, phosphoELM; PMID 10428966, 17050006]
ESR1: Ser118 [SIGNOR; PMID 10949034]
NR5A1: Ser203 [SIGNOR; PMID 17901130]
POLR2A: Ser1619 [SIGNOR; PMID 14662762, 24746699]; Ser1626 [SIGNOR; PMID 14662762, 24746699]; Ser1647 [SIGNOR; PMID 14662762, 24746699]; Ser1654 [SIGNOR; PMID 14662762, 24746699]; Ser1668 [SIGNOR; PMID 14662762, 24746699]; Ser1675 [SIGNOR; PMID 14662762, 24746699]; Ser1696 [SIGNOR; PMID 14662762, 24746699]; Ser1717 [SIGNOR; PMID 14662762, 24746699]; Ser1724 [SIGNOR; PMID 14662762, 24746699]; Ser1738 [SIGNOR; PMID 14662762, 24746699]; Ser1766 [SIGNOR; PMID 14662762, 24746699]; Ser1787 [SIGNOR; PMID 14662762, 24746699]; Ser1864 [SIGNOR; PMID 14662762, 24746699]; Ser1871 [SIGNOR; PMID 14662762, 24746699]; Ser1882 [SIGNOR; PMID 14662762, 24746699]; Ser1892 [SIGNOR; PMID 14662762, 24746699]; Ser1899 [SIGNOR; PMID 14662762, 24746699]; Ser1913 [SIGNOR; PMID 14662762, 24746699]; Ser1920 [SIGNOR; PMID 14662762, 24746699]; Ser1927 [SIGNOR; PMID 14662762, 24746699]; Ser1934 [SIGNOR; PMID 14662762, 24746699]; Ser1944 [SIGNOR; PMID 14662762, 24746699]; Ser1951 [SIGNOR; PMID 14662762, 24746699]
RARA: Ser77 [RLIMS-P, SIGNOR; PMID 11955452, 16275922, 9230306]

Enzyme: GTF2H3
Protein name: General transcription factor IIH subunit 3